Ankrah2021 - Genome scale metabolic model of Drosophila gut microbe Acetobacter pomorum (BioModels MODEL2002040003): Methionine metabolism
Organism: Acetobacter pomorum
3 reactions and 4 genes.

- L-Methionine Sulfoxide + Reduced thioredoxin => H2O + L-Methionine + Oxidized thioredoxin in the cytoplasm. L-methionine-S-oxide reductase (EC 1.8.4.11), encoded by ApDm4_0576 and ApDm4_1967.
- ATP + H2O + L-Methionine => S-Adenosyl-L-methionine + Phosphate + Diphosphate in the cytoplasm. Methionine adenosyltransferase (EC 2.5.1.6), encoded by ApDm4_0442.
- S-Adenosyl-L-homocysteine + H2O => Adenine + S-Ribosyl-L-homocysteine in the cytoplasm. S-adenosylhomocysteine nucleosidase (EC 3.2.2.9), encoded by ApDm4_1684.

Genes: ApDm4_0576, ApDm4_1967, ApDm4_0442, ApDm4_1684